MNXR203177: reaction in the MetaNetX namespace

Reaction: diphosphate (MNXM11) + selina-6-en-4-ol (MNXM1411719) = (2E,6E)-farnesyl diphosphate (MNXM1363833) + H2O (WATER)
Mass and charge balanced.
Compounds:
- diphosphate (MNXM11; chebi:33019), HO7P2, charge -3, SMILES [H]OP(=O)([O-])OP(=O)([O-])[O-]
- selina-6-en-4-ol (MNXM1411719; chebi:231497), C15H26O, charge 0, SMILES CC(C)C1=C[C@@H]2[C@](C)(CCC[C@]2(C)O)CC1
- (2E,6E)-farnesyl diphosphate (MNXM1363833; chebi:175763), C15H25O7P2, charge -3, SMILES CC(C)=CCC/C(C)=C/CC/C(C)=C/COP(=O)([O-])OP(=O)([O-])[O-]
- H2O (WATER; mnx:WATER), H2O, charge 0, SMILES [H]O[H]

The same reaction in each source database:
- Rhea 80403: (2E,6E)-farnesyl diphosphate + H2O = selina-6-en-4-ol + diphosphate
